Organism: Homo sapiens

Regulation collected from pathway and interaction resources:
1. AR (Androgen receptor) regulates transcription of [this gene product] [HTRIdb; PMID 20610535]

Intercellular roles and location: intracellular

Target: KLHL4
Identifier: Q9C0H6
Protein name: Kelch-like protein 4